IRC5 (SGD:S000001934)
GO-CAM causal activity model. Organism: Saccharomyces cerevisiae S288C.

Annotated activities:
- IRC5 has ATP hydrolysis activity [sequence similarity: PMID 10077188]
- IRC5 acts in mitotic recombination [mutant phenotype: PMID 18085829]
Other statements:
- IRC5 (located in nucleus) [high throughput direct assay: PMID 26928762]